Fibroblast module (part 1 of 2)
AsthmaMap. Organism: Homo sapiens.

Influences (the arrows give direction, not sign):
1. IL1B [Fibroblast:extracellular] -> IL17A [Fibroblast:extracellular]
2. IL1B [Fibroblast:extracellular] -> IL17F [Fibroblast:extracellular]
3. IL1B [Fibroblast:extracellular] -> IL1R1 [Fibroblast:membrane]
4. IL17A [Fibroblast:extracellular] -> IL17RA [Fibroblast:membrane]
5. IL17A [Fibroblast:extracellular] -> IL17RC [Fibroblast:membrane]
6. IL17A [Fibroblast:extracellular] -> MMP1 [Fibroblast:extracellular]
7. IL17A [Fibroblast:extracellular] -> MMP9 [Fibroblast:extracellular]
8. IL17A [Fibroblast:extracellular] -> TNFSF11 [Fibroblast:extracellular]
9. IL17A [Fibroblast:extracellular] -> MMP3 [Fibroblast:extracellular]
10. IL17A [Fibroblast:extracellular] -> PTMs in IL-17-induced CIKS-independent signaling pathway [Fibroblast:cytosol]
11. IL17RA [Fibroblast:membrane] -> TRAF3IP2 [Fibroblast:cytosol]
12. IL17RA [Fibroblast:membrane] -> JAK1 [Fibroblast:cytosol]
13. IL17RA [Fibroblast:membrane] -> JAK2 [Fibroblast:cytosol]
14. IL17RA [Fibroblast:membrane] -> MAP2K1; MAP2K2 [Fibroblast:cytosol]
15. IL17RA [Fibroblast:membrane] -> MAP3K7 [Fibroblast:cytosol]
16. IL17RA [Fibroblast:membrane] -> TRAF6 [Fibroblast:cytosol]
17. IL17RA [Fibroblast:membrane] -> TRAF3 [Fibroblast:cytosol]
18. IL17RA [Fibroblast:membrane] -> PTMs in IL-17-induced CIKS-dependent MAPK signaling pathways [Fibroblast:cytosol]
19. IL17RA [Fibroblast:membrane] -> GSK3B [Fibroblast:cytosol]
20. IL17RA [Fibroblast:membrane] -> JAK3 [Fibroblast:cytosol]
21. IL17RA [Fibroblast:membrane] -> TYK2 [Fibroblast:cytosol]
22. IL17RA [Fibroblast:membrane] -> RAF1 [Fibroblast:cytosol]
23. IL17RA [Fibroblast:membrane] -> MAPK14;MAPK11; MAPK13;MAPK12 [Fibroblast:cytosol]
24. TRAF3IP2 [Fibroblast:cytosol] -> IKBKG [Fibroblast:cytosol]
25. TRAF3IP2 [Fibroblast:cytosol] -> MAP3K7 [Fibroblast:cytosol]
26. TRAF3IP2 [Fibroblast:cytosol] -> TRAF6 [Fibroblast:cytosol]
27. TRAF3IP2 [Fibroblast:cytosol] -> TRAF2 [Fibroblast:cytosol]
28. TRAF3IP2 [Fibroblast:cytosol] -> TRAF5 [Fibroblast:cytosol]
29. TRAF3IP2 [Fibroblast:cytosol] -> UBB;UBC [Fibroblast:cytosol]
30. TRAF3IP2 [Fibroblast:cytosol] -> CHUK;IKBKB [Fibroblast:cytosol]
31. TRAF3IP2 [Fibroblast:cytosol] -> PTMs in IL-17-induced CIKS-independent singaling pathway [Fibroblast:cytosol]
32. TRAF3IP2 [Fibroblast:cytosol] -> IKBKE [Fibroblast:cytosol]
33. TRAF3IP2 [Fibroblast:cytosol] -> TRAF4 [Fibroblast:cytosol]
34. IKBKG [Fibroblast:cytosol] -> CHUK;IKBKB [Fibroblast:cytosol]
35. IKBKG [Fibroblast:cytosol] -> PTMs in IL-17-induced CIKS-dependent NF-kB signaling and mRNA stabilization [Fibroblast:cytosol]
36. CHUK;IKBKB [Fibroblast:cytosol] -> NFKBIA;NFKBIB; NFKBIE [Fibroblast:nucleus]
37. CHUK;IKBKB [Fibroblast:cytosol] -> IKBKG [Fibroblast:cytosol]
38. CHUK;IKBKB [Fibroblast:cytosol] -> PTMs in IL-17-induced CIKS-dependent NF-kB signaling and mRNA stabilization [Fibroblast:cytosol]
39. CHUK;IKBKB [Fibroblast:cytosol] -> RELA;REL;NFKB1; RELB;NFKB2 [Fibroblast:cytosol]
40. CHUK;IKBKB [Fibroblast:cytosol] -> MAP3K8 [Fibroblast:cytosol]
41. NFKBIA;NFKBIB; NFKBIE [Fibroblast:nucleus] -> RELA;REL;NFKB1; RELB;NFKB2 [Fibroblast:nucleus]
42. RELA;REL;NFKB1; RELB;NFKB2 [Fibroblast:nucleus] -> CCL20 [Fibroblast:cytosol]
43. RELA;REL;NFKB1; RELB;NFKB2 [Fibroblast:nucleus] -> PTGS2 [Fibroblast:cytosol]
44. RELA;REL;NFKB1; RELB;NFKB2 [Fibroblast:nucleus] -> CXCL5 [Fibroblast:cytosol]
45. RELA;REL;NFKB1; RELB;NFKB2 [Fibroblast:nucleus] -> CSF3 [Fibroblast:cytosol]
46. RELA;REL;NFKB1; RELB;NFKB2 [Fibroblast:nucleus] -> CXCL6 [Fibroblast:cytosol]
47. RELA;REL;NFKB1; RELB;NFKB2 [Fibroblast:nucleus] -> CSF2 [Fibroblast:cytosol]
48. RELA;REL;NFKB1; RELB;NFKB2 [Fibroblast:nucleus] -> CXCL1 [Fibroblast:cytosol]
49. RELA;REL;NFKB1; RELB;NFKB2 [Fibroblast:nucleus] -> ICAM1 [Fibroblast:cytosol]
50. RELA;REL;NFKB1; RELB;NFKB2 [Fibroblast:nucleus] -> IL6 [Fibroblast:extracellular]
51. RELA;REL;NFKB1; RELB;NFKB2 [Fibroblast:nucleus] -> CXCL8 [Fibroblast:cytosol]
52. RELA;REL;NFKB1; RELB;NFKB2 [Fibroblast:nucleus] -> LCN2 [Fibroblast:cytosol]
53. RELA;REL;NFKB1; RELB;NFKB2 [Fibroblast:nucleus] -> NOS2 [Fibroblast:cytosol]
54. RELA;REL;NFKB1; RELB;NFKB2 [Fibroblast:nucleus] -> Regulation of gene expression [Fibroblast:cytosol]
55. RELA;REL;NFKB1; RELB;NFKB2 [Fibroblast:nucleus] -> Expression of proinflammatory cytokines [Fibroblast:cytosol]
56. RELA;REL;NFKB1; RELB;NFKB2 [Fibroblast:nucleus] -> KITLG [Fibroblast:membrane]
57. RELA;REL;NFKB1; RELB;NFKB2 [Fibroblast:nucleus] -> HAS1 [Fibroblast:cytosol]
58. RELA;REL;NFKB1; RELB;NFKB2 [Fibroblast:nucleus] -> HAS2 [Fibroblast:cytosol]
59. RELA;REL;NFKB1; RELB;NFKB2 [Fibroblast:nucleus] -> CEBPB [Fibroblast:nucleus]
60. RELA;REL;NFKB1; RELB;NFKB2 [Fibroblast:nucleus] -> CEBPD [Fibroblast:nucleus]
61. RELA;REL;NFKB1; RELB;NFKB2 [Fibroblast:nucleus] -> Regulation of gene expression [Fibroblast:nucleus]
62. RELA;REL;NFKB1; RELB;NFKB2 [Fibroblast:nucleus] -> COL1A1; COL1A2 [Fibroblast:cytosol]
63. RELA;REL;NFKB1; RELB;NFKB2 [Fibroblast:nucleus] -> DEFB4A; DEFB4B [Fibroblast:cytosol]
64. CCL20 [Fibroblast:cytosol] -> Antibacterial activity [Fibroblast:cytosol]
65. CCL20 [Fibroblast:cytosol] -> Chemotaxis of CCR6-positive T cells [Fibroblast:cytosol]
66. CCL20 [Fibroblast:cytosol] -> Chemotaxis of CCR6-positive dendritic cells [Fibroblast:cytosol]
67. PTGS2 [Fibroblast:cytosol] -> PGE2 synthesis [Fibroblast:cytosol]
68. PTGS2 [Fibroblast:cytosol] -> Production and main functions of biologically active prostaglandins and Thromboxane A2 [Fibroblast:cytosol]
69. PTGS2 [Fibroblast:cytosol] -> Prostaglanding 2 biosynthesis and metabolism [Fibroblast:extracellular]
70. PGE2 synthesis [Fibroblast:cytosol] -> Prostaglandin 2 biosynthesis [Fibroblast:cytosol]
71. Production and main functions of biologically active prostaglandins and Thromboxane A2 [Fibroblast:cytosol] -> Transepithelial migration of neutrophils [Fibroblast:cytosol]
72. Transepithelial migration of neutrophils [Fibroblast:cytosol] -> Inflammatory response [Fibroblast:cytosol]
73. Prostaglanding 2 biosynthesis and metabolism [Fibroblast:extracellular] -> Excessive mucus production in asthma [Fibroblast:extracellular]
74. CXCL5 [Fibroblast:cytosol] -> Neutrophil chemotaxis [Fibroblast:cytosol]
75. CSF3 [Fibroblast:cytosol] -> Transcription regulation of granulocyte development [Fibroblast:cytosol]
76. Transcription regulation of granulocyte development [Fibroblast:cytosol] -> Granulopoiesis [Fibroblast:cytosol]
77. CXCL6 [Fibroblast:cytosol] -> Neutrophil chemotaxis [Fibroblast:cytosol]
78. CSF2 [Fibroblast:cytosol] -> GM-CSF signaling [Fibroblast:cytosol]
79. GM-CSF signaling [Fibroblast:cytosol] -> Granulopoiesis [Fibroblast:cytosol]
80. CXCL1 [Fibroblast:cytosol] -> Neutrophil chemotaxis [Fibroblast:cytosol]
81. ICAM1 [Fibroblast:cytosol] -> Cell adhesion [Fibroblast:cytosol]
82. IL6 [Fibroblast:extracellular] -> IL-6 signaling pathway [Fibroblast:cytosol]
83. IL6 [Fibroblast:extracellular] -> IL17A [Fibroblast:extracellular]
84. IL6 [Fibroblast:extracellular] -> IL17F [Fibroblast:extracellular]
85. IL6 [Fibroblast:extracellular] -> MUC5AC [Fibroblast:cytosol]
86. IL6 [Fibroblast:extracellular] -> MUC5B [Fibroblast:cytosol]
87. IL6 [Fibroblast:extracellular] -> Interleukins-induced inflammatory signaling in normal and asthmatic airway epithelium [Fibroblast:extracellular]
88. IL-6 signaling pathway [Fibroblast:cytosol] -> Inflammatory response [Fibroblast:cytosol]
89. IL17F [Fibroblast:extracellular] -> IL17RC [Fibroblast:membrane]
90. IL17RC [Fibroblast:membrane] -> IL17RA [Fibroblast:membrane]
91. IL17RC [Fibroblast:membrane] -> TRAF3IP2 [Fibroblast:cytosol]
92. Interleukins-induced inflammatory signaling in normal and asthmatic airway epithelium [Fibroblast:extracellular] -> Th1/Th2 cell imbalance in favor of Th2 cells [Fibroblast:extracellular]
93. Th1/Th2 cell imbalance in favor of Th2 cells [Fibroblast:extracellular] -> Inflammation in asthma [Fibroblast:extracellular]
94. Inflammation in asthma [Fibroblast:extracellular] -> Excessive mucus production in asthma [Fibroblast:extracellular]
95. CXCL8 [Fibroblast:cytosol] -> Neutrophil chemotaxis [Fibroblast:cytosol]
96. LCN2 [Fibroblast:cytosol] -> Antibacterial activity [Fibroblast:cytosol]
97. NOS2 [Fibroblast:cytosol] -> No synthesis and signaling [Fibroblast:cytosol]
98. NOS2 [Fibroblast:cytosol] -> L-Citrulline [Fibroblast:cytosol]
99. NOS2 [Fibroblast:cytosol] -> NO [Fibroblast:cytosol]
100. NOS2 [Fibroblast:cytosol] -> Antibacterial activity [Fibroblast:cytosol]
101. No synthesis and signaling [Fibroblast:cytosol] -> Inhibition of NO mediated signal transduction [Fibroblast:cytosol]
102. Expression of proinflammatory cytokines [Fibroblast:cytosol] -> Inflammatory response [Fibroblast:cytosol]
103. KITLG [Fibroblast:membrane] -> Mast cell accumulation in asthma [Fibroblast:extracellular]
104. Mast cell accumulation in asthma [Fibroblast:extracellular] -> Inflammation in asthma [Fibroblast:extracellular]
105. HAS1 [Fibroblast:cytosol] -> Hyaluronic acid [Fibroblast:cytosol]
106. HAS1 [Fibroblast:cytosol] -> UDP [Fibroblast:cytosol]
107. Hyaluronic acid [Fibroblast:cytosol] -> Hyaluronic acid [Fibroblast:extracellular]
108. Hyaluronic acid [Fibroblast:cytosol] -> ADP [Fibroblast:cytosol]
109. Hyaluronic acid [Fibroblast:cytosol] -> PO(,4)('3-) [Fibroblast:cytosol]
110. Hyaluronic acid [Fibroblast:cytosol] -> UDP [Fibroblast:cytosol]
111. HAS2 [Fibroblast:cytosol] -> Hyaluronic acid [Fibroblast:cytosol]
112. HAS2 [Fibroblast:cytosol] -> UDP [Fibroblast:cytosol]
113. CEBPB [Fibroblast:nucleus] -> CCL2 [Fibroblast:cytosol]
114. CEBPB [Fibroblast:nucleus] -> CCL7 [Fibroblast:cytosol]
115. CEBPB [Fibroblast:nucleus] -> IL6 [Fibroblast:extracellular]
116. CEBPB [Fibroblast:nucleus] -> LCN2 [Fibroblast:cytosol]
117. CEBPB [Fibroblast:nucleus] -> Regulation of gene expression [Fibroblast:cytosol]
118. CEBPB [Fibroblast:nucleus] -> Inhibition of gene expression [Fibroblast:nucleus]
119. CCL2 [Fibroblast:cytosol] -> Chemokines and adhesion [Fibroblast:cytosol]
120. Chemokines and adhesion [Fibroblast:cytosol] -> Chemotaxis [Fibroblast:cytosol]
121. CCL7 [Fibroblast:cytosol] -> Chemokines and adhesion [Fibroblast:cytosol]
122. CEBPD [Fibroblast:nucleus] -> PTGS2 [Fibroblast:cytosol]
123. CEBPD [Fibroblast:nucleus] -> IL6 [Fibroblast:extracellular]
124. Regulation of gene expression [Fibroblast:nucleus] -> mRNA stabilization [Fibroblast:cytosol]
125. COL1A1; COL1A2 [Fibroblast:cytosol] -> Fibrosis [Fibroblast:cytosol]
126. COL1A1; COL1A2 [Fibroblast:cytosol] -> Extracellular matrix synthesis and remodeling [Fibroblast:extracellular]
127. Extracellular matrix synthesis and remodeling [Fibroblast:extracellular] -> Fibrosis [Fibroblast:extracellular]
128. DEFB4A; DEFB4B [Fibroblast:cytosol] -> Antibacterial activity [Fibroblast:cytosol]
129. DEFB4A; DEFB4B [Fibroblast:cytosol] -> Chemotaxis of CCR6-positive T cells [Fibroblast:cytosol]
130. DEFB4A; DEFB4B [Fibroblast:cytosol] -> Chemotaxis of CCR6-positive dendritic cells [Fibroblast:cytosol]
131. PTMs in IL-17-induced CIKS-dependent NF-kB signaling and mRNA stabilization [Fibroblast:cytosol] -> RELA;REL;NFKB1; RELB;NFKB2 [Fibroblast:cytosol]
132. RELA;REL;NFKB1; RELB;NFKB2 [Fibroblast:cytosol] -> TNIP2 [Fibroblast:cytosol]
133. RELA;REL;NFKB1; RELB;NFKB2 [Fibroblast:cytosol] -> MAP3K8 [Fibroblast:cytosol]
134. TNIP2 [Fibroblast:cytosol] -> MAP3K8 [Fibroblast:cytosol]
135. MAP3K8 [Fibroblast:cytosol] -> MAP2K4 [Fibroblast:cytosol]
136. MAP3K8 [Fibroblast:cytosol] -> MAP2K1; MAP2K2 [Fibroblast:cytosol]
137. MAP3K8 [Fibroblast:cytosol] -> PTMs in IL-17-induced CIKS-dependent MAPK signaling pathways [Fibroblast:cytosol]
138. MAP3K8 [Fibroblast:cytosol] -> STAT3 [Fibroblast:nucleus]
139. MAP2K4 [Fibroblast:cytosol] -> MAPK10;MAPK8; MAPK9 [Fibroblast:cytosol]
140. MAPK10;MAPK8; MAPK9 [Fibroblast:cytosol] -> ELK1 [Fibroblast:nucleus]
141. MAPK10;MAPK8; MAPK9 [Fibroblast:cytosol] -> FOS;ATF2;FOSB;J UN;FOSL1;JUND; FOSL2;JUNB [Fibroblast:nucleus]
142. MAPK10;MAPK8; MAPK9 [Fibroblast:cytosol] -> Inflammatory response [Fibroblast:cytosol]
143. MAPK10;MAPK8; MAPK9 [Fibroblast:cytosol] -> SMAD2 [Fibroblast:nucleus]
144. MAPK10;MAPK8; MAPK9 [Fibroblast:cytosol] -> SMAD3 [Fibroblast:nucleus]
145. MAPK10;MAPK8; MAPK9 [Fibroblast:cytosol] -> FOS;ATF2;FOSB;JUN; FOSL1;JUND;FOSL2;JUNB [Fibroblast:cytosol]
146. ELK1 [Fibroblast:nucleus] -> COL1A1; COL1A2 [Fibroblast:cytosol]
147. ELK1 [Fibroblast:nucleus] -> FOS;ATF2;FOSB;J UN;FOSL1;JUND; FOSL2;JUNB [Fibroblast:nucleus]
148. FOS;ATF2;FOSB;J UN;FOSL1;JUND; FOSL2;JUNB [Fibroblast:nucleus] -> Regulation of gene expression [Fibroblast:cytosol]
149. FOS;ATF2;FOSB;J UN;FOSL1;JUND; FOSL2;JUNB [Fibroblast:nucleus] -> EDN1 [Fibroblast:cytosol]
150. FOS;ATF2;FOSB;J UN;FOSL1;JUND; FOSL2;JUNB [Fibroblast:nucleus] -> MMP1 [Fibroblast:cytosol]
151. FOS;ATF2;FOSB;J UN;FOSL1;JUND; FOSL2;JUNB [Fibroblast:nucleus] -> MMP13 [Fibroblast:cytosol]
152. FOS;ATF2;FOSB;J UN;FOSL1;JUND; FOSL2;JUNB [Fibroblast:nucleus] -> MMP2 [Fibroblast:cytosol]
153. FOS;ATF2;FOSB;J UN;FOSL1;JUND; FOSL2;JUNB [Fibroblast:nucleus] -> MMP9 [Fibroblast:cytosol]
154. FOS;ATF2;FOSB;J UN;FOSL1;JUND; FOSL2;JUNB [Fibroblast:nucleus] -> MMP3 [Fibroblast:cytosol]
155. FOS;ATF2;FOSB;J UN;FOSL1;JUND; FOSL2;JUNB [Fibroblast:nucleus] -> KIAA1731NL; TIMP2 [Fibroblast:cytosol]
156. EDN1 [Fibroblast:cytosol] -> Hypertrophy of asthmatic airway smooth muscle cells [Fibroblast:extracellular]
157. EDN1 [Fibroblast:cytosol] -> IL-1 beta- and Endothelin-1-induced fibroblast/myofibroblast migration and extracellular matrix production in asthmatic airways [Fibroblast:cytosol]
158. IL-1 beta- and Endothelin-1-induced fibroblast/myofibroblast migration and extracellular matrix production in asthmatic airways [Fibroblast:cytosol] -> Extracellular matrix synthesis and remodeling [Fibroblast:extracellular]
159. MMP1 [Fibroblast:cytosol] -> Extracellular matrix synthesis and remodeling [Fibroblast:extracellular]
160. MMP13 [Fibroblast:cytosol] -> Extracellular matrix synthesis and remodeling [Fibroblast:extracellular]
161. MMP2 [Fibroblast:cytosol] -> Extracellular matrix synthesis and remodeling [Fibroblast:extracellular]
162. MMP9 [Fibroblast:cytosol] -> Extracellular matrix synthesis and remodeling [Fibroblast:extracellular]
163. MMP3 [Fibroblast:cytosol] -> Extracellular matrix synthesis and remodeling [Fibroblast:extracellular]
164. SMAD2 [Fibroblast:nucleus] -> SP1 [Fibroblast:nucleus]
165. SP1 [Fibroblast:nucleus] -> MUC5AC [Fibroblast:cytosol]
166. SP1 [Fibroblast:nucleus] -> MUC5B [Fibroblast:cytosol]
167. SP1 [Fibroblast:nucleus] -> COL1A1; COL1A2 [Fibroblast:cytosol]
168. SP1 [Fibroblast:nucleus] -> COL4A1 [Fibroblast:cytosol]
169. SP1 [Fibroblast:nucleus] -> COL5A1 [Fibroblast:cytosol]
170. SP1 [Fibroblast:nucleus] -> COL3A1 [Fibroblast:cytosol]
171. SP1 [Fibroblast:nucleus] -> FN1 [Fibroblast:cytosol]
172. SP1 [Fibroblast:nucleus] -> MMP1 [Fibroblast:cytosol]
173. SP1 [Fibroblast:nucleus] -> MMP2 [Fibroblast:cytosol]
174. SP1 [Fibroblast:nucleus] -> MMP9 [Fibroblast:cytosol]
175. SP1 [Fibroblast:nucleus] -> SERPINE1 [Fibroblast:extracellular]
176. SP1 [Fibroblast:nucleus] -> TIMP1 [Fibroblast:cytosol]
177. SP1 [Fibroblast:nucleus] -> KIAA1731NL; TIMP2 [Fibroblast:cytosol]
178. SP1 [Fibroblast:nucleus] -> TIMP3 [Fibroblast:cytosol]
179. COL4A1 [Fibroblast:cytosol] -> Extracellular matrix synthesis and remodeling [Fibroblast:extracellular]
180. COL5A1 [Fibroblast:cytosol] -> Extracellular matrix synthesis and remodeling [Fibroblast:extracellular]
181. FN1 [Fibroblast:cytosol] -> Cell migration [Fibroblast:extracellular]
182. FN1 [Fibroblast:cytosol] -> Disruption of epithelial layer restitution in asthma [Fibroblast:extracellular]
183. FN1 [Fibroblast:cytosol] -> Extracellular matrix synthesis and remodeling [Fibroblast:extracellular]
184. SERPINE1 [Fibroblast:extracellular] -> MAPK-mediated proliferation of normal and asthmatic smooth muscle cells [Fibroblast:extracellular]
185. SMAD3 [Fibroblast:nucleus] -> TIMP1 [Fibroblast:cytosol]
186. SMAD3 [Fibroblast:nucleus] -> SP1 [Fibroblast:nucleus]
187. SMAD3 [Fibroblast:nucleus] -> COL3A1 [Fibroblast:cytosol]
188. SMAD3 [Fibroblast:nucleus] -> MMP1 [Fibroblast:cytosol]
189. FOS;ATF2;FOSB;JUN; FOSL1;JUND;FOSL2;JUNB [Fibroblast:cytosol] -> CEBPD [Fibroblast:nucleus]
190. FOS;ATF2;FOSB;JUN; FOSL1;JUND;FOSL2;JUNB [Fibroblast:cytosol] -> MUC5AC [Fibroblast:cytosol]
191. FOS;ATF2;FOSB;JUN; FOSL1;JUND;FOSL2;JUNB [Fibroblast:cytosol] -> ACTA2 [Fibroblast:cytosol]
192. FOS;ATF2;FOSB;JUN; FOSL1;JUND;FOSL2;JUNB [Fibroblast:cytosol] -> MMP1 [Fibroblast:cytosol]
193. FOS;ATF2;FOSB;JUN; FOSL1;JUND;FOSL2;JUNB [Fibroblast:cytosol] -> MMP2 [Fibroblast:cytosol]
194. FOS;ATF2;FOSB;JUN; FOSL1;JUND;FOSL2;JUNB [Fibroblast:cytosol] -> TGFB1 [Fibroblast:extracellular]
195. TGFB1 [Fibroblast:extracellular] -> BGN [Fibroblast:extracellular]
196. TGFB1 [Fibroblast:extracellular] -> DCN [Fibroblast:extracellular]
197. TGFB1 [Fibroblast:extracellular] -> HAS1 [Fibroblast:cytosol]
198. TGFB1 [Fibroblast:extracellular] -> HAS2 [Fibroblast:cytosol]
199. TGFB1 [Fibroblast:extracellular] -> ITGA1 [Fibroblast:membrane]
200. TGFB1 [Fibroblast:extracellular] -> ITGA2 [Fibroblast:membrane]
201. TGFB1 [Fibroblast:extracellular] -> ITGA3 [Fibroblast:membrane]
202. TGFB1 [Fibroblast:extracellular] -> ITGA5 [Fibroblast:membrane]
203. TGFB1 [Fibroblast:extracellular] -> ITGB1 [Fibroblast:membrane]
204. TGFB1 [Fibroblast:extracellular] -> TGFBR1 [Fibroblast:membrane]
205. TGFB1 [Fibroblast:extracellular] -> TGFBR2 [Fibroblast:membrane]
206. TGFB1 [Fibroblast:extracellular] -> TNC [Fibroblast:extracellular]
207. TGFB1 [Fibroblast:extracellular] -> THBS2 [Fibroblast:extracellular]
208. TGFB1 [Fibroblast:extracellular] -> IL11 [Fibroblast:extracellular]
209. BGN [Fibroblast:extracellular] -> Cell migration [Fibroblast:extracellular]
210. DCN [Fibroblast:extracellular] -> Fibroblast/myofibroblast cell proliferation [Fibroblast:extracellular]
211. Fibroblast/myofibroblast cell proliferation [Fibroblast:extracellular] -> Hyperplasia [Fibroblast:extracellular]
212. TGFBR1 [Fibroblast:membrane] -> TGF-beta receptor signaling [Fibroblast:cytosol]
213. TGFBR1 [Fibroblast:membrane] -> PC-PLC [Fibroblast:cytosol]
214. TGFBR1 [Fibroblast:membrane] -> SMAD2 [Fibroblast:nucleus]
215. TGFBR1 [Fibroblast:membrane] -> SMAD3 [Fibroblast:nucleus]
216. TGFBR1 [Fibroblast:membrane] -> PIK3CB;PIK3CD; PIK3CA [Fibroblast:cytosol]
217. TGF-beta receptor signaling [Fibroblast:cytosol] -> MAPK14;MAPK11; MAPK13;MAPK12 [Fibroblast:cytosol]
218. MAPK14;MAPK11; MAPK13;MAPK12 [Fibroblast:cytosol] -> PTGS2 [Fibroblast:cytosol]
219. MAPK14;MAPK11; MAPK13;MAPK12 [Fibroblast:cytosol] -> FOS;ATF2;FOSB;JUN; FOSL1;JUND;FOSL2;JUNB [Fibroblast:cytosol]
220. MAPK14;MAPK11; MAPK13;MAPK12 [Fibroblast:cytosol] -> ELK1 [Fibroblast:nucleus]
221. MAPK14;MAPK11; MAPK13;MAPK12 [Fibroblast:cytosol] -> MAPKAPK2 [Fibroblast:cytosol]
222. MAPK14;MAPK11; MAPK13;MAPK12 [Fibroblast:cytosol] -> FOS;ATF2;FOSB;J UN;FOSL1;JUND; FOSL2;JUNB [Fibroblast:nucleus]
223. MAPK14;MAPK11; MAPK13;MAPK12 [Fibroblast:cytosol] -> RELA;REL;NFKB1; RELB;NFKB2 [Fibroblast:cytosol]
224. MAPK14;MAPK11; MAPK13;MAPK12 [Fibroblast:cytosol] -> SMAD3 [Fibroblast:nucleus]
225. PIK3CB;PIK3CD; PIK3CA [Fibroblast:cytosol] -> PtdIns(3,4,5)P3 [Fibroblast:cytosol]
226. PtdIns(3,4,5)P3 [Fibroblast:cytosol] -> Intestinal epithelial permeability [Fibroblast:cytosol]
227. PtdIns(3,4,5)P3 [Fibroblast:cytosol] -> AKT1;AKT2; AKT3 [Fibroblast:cytosol]
228. PtdIns(3,4,5)P3 [Fibroblast:cytosol] -> PDPK1 [Fibroblast:cytosol]
229. PtdIns(3,4,5)P3 [Fibroblast:cytosol] -> PRKCA;PRKCG;PRKD1;PRKCI; PRKD3;PRKD2;PRKCD;PRKCE; PRKCZ;PRKCH;PRKCB;PRKCQ [Fibroblast:cytosol]
230. AKT1;AKT2; AKT3 [Fibroblast:cytosol] -> Smooth muscle contraction [Fibroblast:cytosol]
231. AKT1;AKT2; AKT3 [Fibroblast:cytosol] -> Tenascin-C [Fibroblast:cytosol]
232. AKT1;AKT2; AKT3 [Fibroblast:cytosol] -> GSK3B [Fibroblast:cytosol]
233. AKT1;AKT2; AKT3 [Fibroblast:cytosol] -> DUSP1 [Fibroblast:cytosol]
234. AKT1;AKT2; AKT3 [Fibroblast:cytosol] -> MIR101-2; MIR101-1 [Fibroblast:cytosol]
235. AKT1;AKT2; AKT3 [Fibroblast:cytosol] -> AKT signaling [Fibroblast:cytosol]
236. AKT1;AKT2; AKT3 [Fibroblast:cytosol] -> Mast cell chemotaxis [Fibroblast:cytosol]
237. AKT1;AKT2; AKT3 [Fibroblast:cytosol] -> CHUK;IKBKB [Fibroblast:cytosol]
238. AKT1;AKT2; AKT3 [Fibroblast:cytosol] -> COL1A1; COL1A2 [Fibroblast:cytosol]
239. AKT1;AKT2; AKT3 [Fibroblast:cytosol] -> SMAD3 [Fibroblast:nucleus]
240. Tenascin-C [Fibroblast:cytosol] -> Fibrosis [Fibroblast:cytosol]
241. GSK3B [Fibroblast:cytosol] -> CEBPB [Fibroblast:nucleus]
242. DUSP1 [Fibroblast:cytosol] -> MAPK1; MAPK3 [Fibroblast:cytosol]
243. DUSP1 [Fibroblast:cytosol] -> MAPK14;MAPK11; MAPK13;MAPK12 [Fibroblast:cytosol]
244. MAPK1; MAPK3 [Fibroblast:cytosol] -> ELK1 [Fibroblast:nucleus]
245. MAPK1; MAPK3 [Fibroblast:cytosol] -> SPHK1 [Fibroblast:cytosol]
246. MAPK1; MAPK3 [Fibroblast:cytosol] -> MYC [Fibroblast:nucleus]
247. MAPK1; MAPK3 [Fibroblast:cytosol] -> CHUK;IKBKB [Fibroblast:cytosol]
248. MAPK1; MAPK3 [Fibroblast:cytosol] -> SP1 [Fibroblast:nucleus]
249. MAPK1; MAPK3 [Fibroblast:cytosol] -> FOS;ATF2;FOSB;JUN; FOSL1;JUND;FOSL2;JUNB [Fibroblast:cytosol]
250. MAPK1; MAPK3 [Fibroblast:cytosol] -> FOS;ATF2;FOSB;J UN;FOSL1;JUND; FOSL2;JUNB [Fibroblast:nucleus]
251. MAPK1; MAPK3 [Fibroblast:cytosol] -> RPS6KA1; RPS6KA2; RPS6KA3 [Fibroblast:cytosol]
252. MAPK1; MAPK3 [Fibroblast:cytosol] -> CEBPB [Fibroblast:nucleus]
253. MAPK1; MAPK3 [Fibroblast:cytosol] -> SMAD3 [Fibroblast:nucleus]
254. SPHK1 [Fibroblast:cytosol] -> MUC5AC [Fibroblast:cytosol]
255. MYC [Fibroblast:nucleus] -> ODC1 [Fibroblast:nucleus]
256. ODC1 [Fibroblast:nucleus] -> HCO(,3)('-) [Fibroblast:cytosol]
257. ODC1 [Fibroblast:nucleus] -> Putrescine [Fibroblast:cytosol]
258. Putrescine [Fibroblast:cytosol] -> Cell proliferation [Fibroblast:cytosol]
259. MIR101-2; MIR101-1 [Fibroblast:cytosol] -> DUSP1 [Fibroblast:cytosol]
260. AKT signaling [Fibroblast:cytosol] -> Proliferation and survival of cancer cells [Fibroblast:cytosol]
261. Mast cell chemotaxis [Fibroblast:cytosol] -> Inflammatory response [Fibroblast:cytosol]
262. PDPK1 [Fibroblast:cytosol] -> AKT1;AKT2; AKT3 [Fibroblast:cytosol]
263. PRKCA;PRKCG;PRKD1;PRKCI; PRKD3;PRKD2;PRKCD;PRKCE; PRKCZ;PRKCH;PRKCB;PRKCQ [Fibroblast:cytosol] -> Tenascin-C [Fibroblast:cytosol]
264. PRKCA;PRKCG;PRKD1;PRKCI; PRKD3;PRKD2;PRKCD;PRKCE; PRKCZ;PRKCH;PRKCB;PRKCQ [Fibroblast:cytosol] -> STAT3 [Fibroblast:nucleus]
265. PRKCA;PRKCG;PRKD1;PRKCI; PRKD3;PRKD2;PRKCD;PRKCE; PRKCZ;PRKCH;PRKCB;PRKCQ [Fibroblast:cytosol] -> IGHE [Fibroblast:cytosol]
266. PRKCA;PRKCG;PRKD1;PRKCI; PRKD3;PRKD2;PRKCD;PRKCE; PRKCZ;PRKCH;PRKCB;PRKCQ [Fibroblast:cytosol] -> Phagocytosis [Fibroblast:cytosol]
267. PRKCA;PRKCG;PRKD1;PRKCI; PRKD3;PRKD2;PRKCD;PRKCE; PRKCZ;PRKCH;PRKCB;PRKCQ [Fibroblast:cytosol] -> NCF1 [Fibroblast:cytosol]
268. PRKCA;PRKCG;PRKD1;PRKCI; PRKD3;PRKD2;PRKCD;PRKCE; PRKCZ;PRKCH;PRKCB;PRKCQ [Fibroblast:cytosol] -> FN1 [Fibroblast:cytosol]
269. STAT3 [Fibroblast:nucleus] -> ALOX15 [Fibroblast:cytosol]
270. ALOX15 [Fibroblast:cytosol] -> Inflammation [Fibroblast:cytosol]
271. IGHE [Fibroblast:cytosol] -> Inflammation [Fibroblast:cytosol]
272. TGFBR2 [Fibroblast:membrane] -> TAB1 [Fibroblast:cytosol]
273. TGFBR2 [Fibroblast:membrane] -> TGFBR1 [Fibroblast:membrane]
274. TGFBR2 [Fibroblast:membrane] -> HRAS [Fibroblast:cytosol]
275. TAB1 [Fibroblast:cytosol] -> MAP3K7 [Fibroblast:cytosol]
276. MAP3K7 [Fibroblast:cytosol] -> CHUK;IKBKB [Fibroblast:cytosol]
277. MAP3K7 [Fibroblast:cytosol] -> MAP2K3 [Fibroblast:cytosol]
278. MAP3K7 [Fibroblast:cytosol] -> MAP2K6 [Fibroblast:cytosol]
279. MAP3K7 [Fibroblast:cytosol] -> MAP3K14 [Fibroblast:cytosol]
280. MAP3K7 [Fibroblast:cytosol] -> MAP3K3 [Fibroblast:cytosol]
281. MAP3K7 [Fibroblast:cytosol] -> MAP2K4 [Fibroblast:cytosol]
282. MAP3K7 [Fibroblast:cytosol] -> MAP3K7 [Fibroblast:cytosol]
283. MAP2K3 [Fibroblast:cytosol] -> MAPK14;MAPK11; MAPK13;MAPK12 [Fibroblast:cytosol]
284. MAP2K6 [Fibroblast:cytosol] -> MAPK14;MAPK11; MAPK13;MAPK12 [Fibroblast:cytosol]
285. MAP3K14 [Fibroblast:cytosol] -> CHUK;IKBKB [Fibroblast:cytosol]
286. MAP3K3 [Fibroblast:cytosol] -> MAP3K3 [Fibroblast:cytosol]
287. MAP3K3 [Fibroblast:cytosol] -> MAP2K3 [Fibroblast:cytosol]
288. MAP3K3 [Fibroblast:cytosol] -> MAP2K4 [Fibroblast:cytosol]
289. MAP3K3 [Fibroblast:cytosol] -> MAP2K6 [Fibroblast:cytosol]
290. HRAS [Fibroblast:cytosol] -> RAF1 [Fibroblast:cytosol]
291. HRAS [Fibroblast:cytosol] -> JNK pathway [Fibroblast:cytosol]
292. RAF1 [Fibroblast:cytosol] -> MAP2K1; MAP2K2 [Fibroblast:cytosol]
293. MAP2K1; MAP2K2 [Fibroblast:cytosol] -> MAPK1; MAPK3 [Fibroblast:cytosol]
294. MAP2K1; MAP2K2 [Fibroblast:cytosol] -> MAPK1; MAPK3 [Fibroblast:nucleus]
295. MAPK1; MAPK3 [Fibroblast:nucleus] -> Mast cell chemotaxis [Fibroblast:cytosol]
296. MAPK1; MAPK3 [Fibroblast:nucleus] -> Proliferation and survival of cancer cells [Fibroblast:cytosol]
297. MAPK1; MAPK3 [Fibroblast:nucleus] -> CHUK;IKBKB [Fibroblast:cytosol]
298. MAPK1; MAPK3 [Fibroblast:nucleus] -> TGFB1 [Fibroblast:extracellular]
299. MAPK1; MAPK3 [Fibroblast:nucleus] -> SMAD3 [Fibroblast:nucleus]